Reaction: Roquefortine L + [Reduced NADPH---hemoprotein reductase] + Oxygen <=> Glandicoline B + [Oxidized NADPH---hemoprotein reductase] + H2O
KEGG reaction R12446

Equation:
Roquefortine L + [Reduced NADPH---hemoprotein reductase] + Oxygen <=> Glandicoline B + [Oxidized NADPH---hemoprotein reductase] + H2O

Compounds:
H2O (C00001, H2O)
Oxygen (C00007, O2)
[Reduced NADPH---hemoprotein reductase] (C03024)
[Oxidized NADPH---hemoprotein reductase] (C03161)
Glandicoline B (C22167, C22H21N5O4)
Roquefortine L (C22170, C22H21N5O3)

Pathways:
Staurosporine biosynthesis (map00404)
Biosynthesis of secondary metabolites (map01110)

Enzymes:
(EC 1.14.14.-)

Orthologs:
mycotoxins biosynthesis cytochrome P450 monooxygenase RoqO (ROQO, K23892)

Comment:
cytochrome P450 monooxygenase
